Delapril hydrochloride (JAN/USAN)
KEGG drug D01667
Also called: Adecut (TN)

[Properties]
Formula: C26H32N2O5. HCl
Exact mass: 488.2078
Mol weight: 489.00

[Efficacy]
Antihypertensive, Angiotensin-converting enzyme inhibitor

[Targets]
ACE (CD143)

[Pathways of the targets]
Renin-angiotensin system (hsa04614)

[Class]
Cardiovascular agent
DG01925  Renin-angiotensin system inhibitor
DG01501  Angiotensin-converting enzyme inhibitor
DG03231  Antihypertensive
DG01501  Angiotensin-converting enzyme inhibitor

[Classification]
Anatomical Therapeutic Chemical (ATC) classification > C CARDIOVASCULAR SYSTEM > C09 AGENTS ACTING ON THE RENIN-ANGIOTENSIN SYSTEM > C09A ACE INHIBITORS, PLAIN > C09AA ACE inhibitors, plain > C09AA12 Delapril
Therapeutic category of drugs in Japan > 2  Agents affecting individual organs > 21  Cardiovascular agents > 214  Antihypertensives > 2144  Angiotensin converting enzyme inhibitors
Drug groups > Cardiovascular agent > DG01925  Renin-angiotensin system inhibitor > DG01501  Angiotensin-converting enzyme inhibitor > DG00343  Delapril
Drug groups > Cardiovascular agent > DG03231  Antihypertensive > DG01501  Angiotensin-converting enzyme inhibitor > DG00343  Delapril
Target-based classification of drugs > Peptidases and inhibitors > Metallo peptidases > Family M2 > ACE (CD143)

[Comment]
Active form of prodrug: Delaprilat
Therapeutic category: 2144
ATC code: C09AA12
Chemical structure group: DG00343
Product (DG00343): D01667<JP>

[Cross-references]
CAS: 83435-67-0
PubChem: 7848730
ChEBI: 31462
LigandBox: D01667
J-GLOBAL: J245.514E
